Left side:
- 4-methyl-2-oxopentanoate (outside): CHEBI:17865; formula C6H9O3, charge -1; SMILES CC(C)CC(=O)C(=O)[O-]
- H(+) [hydron] (outside): CHEBI:15378; formula H, charge 1; SMILES [H+]
Right side:
- 4-methyl-2-oxopentanoate (inside): CHEBI:17865; formula C6H9O3, charge -1; SMILES CC(C)CC(=O)C(=O)[O-]
- H(+) [hydron] (inside): CHEBI:15378; formula H, charge 1; SMILES [H+]
Reaction SMILES (left to right): CC(C)CC(=O)C(=O)[O-].[H+]>>CC(C)CC(=O)C(=O)[O-].[H+]
Status: approved, transport across a membrane, chemically balanced.

Enzymes curated in Swiss-Prot (11 proteins, 7 organisms):
- Rattus norvegicus (Rat): Slc16a1, Monocarboxylate transporter 1 (P53987; experimental; PMID:10417314); Slc16a7, Monocarboxylate transporter 2 (Q63344; experimental; PMID:10417314)
- Bos taurus (Bovine): SLC16A1, Monocarboxylate transporter 1 (Q3MHW6; by similarity)
- Cricetulus longicaudatus (Long-tailed dwarf hamster): SLC16A1, Monocarboxylate transporter 1 (Q03064; by similarity)
- Homo sapiens (Human): SLC16A7, Monocarboxylate transporter 2 (O60669; by similarity); SLC16A1, Monocarboxylate transporter 1 (P53985; by similarity)
- Meriones unguiculatus (Mongolian jird) (Gerbillus unguiculatus): SLC16A1, Monocarboxylate transporter 1 (O35439; by similarity); SLC16A7, Monocarboxylate transporter 2 (O35440; by similarity)
- Mesocricetus auratus (Golden hamster): SLC16A7, Monocarboxylate transporter 2 (P53988; by similarity)
- Mus musculus (Mouse): Slc16a7, Monocarboxylate transporter 2 (O70451; by similarity); Slc16a1, Monocarboxylate transporter 1 (P53986; by similarity)

Literature: PMID:10417314

These participants make up RHEA:71779: 4-methyl-2-oxopentanoate(out) + H(+)(out) = 4-methyl-2-oxopentanoate(in) + H(+)(in)
